Organism: Mus musculus
Source: miRTarBase
Content: experimentally tested microRNA to target interactions; genes are those of the organism named

Repressed targets with strong evidence (5):
- Map3k7 (mitogen-activated protein kinase kinase kinase 7): Luciferase reporter assay, Western blotting, ELISA; PMID 32466437
- Vcan (versican): Immunohistochemistry, Luciferase reporter assay, qRT-PCR, Western blot (site TTTGACTGTCAGCAAGACTGAAGATGGCTTTT, TTTGACTGTCAGCAAGACTGAAGATGGCAAAA); PMID 24594381
- Cebpe (CCAAT/enhancer binding protein epsilon): qRT-PCR, Western blot (site GGACACGGGGACCAUUAGCCUUG); PMID 24202177
- Ctnnb1 (catenin beta 1): Immunohistochemistry, Luciferase reporter assay, qRT-PCR, Western blot (site TCTGGAGACGTCTAACATTGTGTAGCCTTT); PMID 24594381
- Map2k3 (mitogen-activated protein kinase kinase 3): Luciferase reporter assay, Western blotting, ELISA; PMID 32466437

Weak evidence from HITS-CLIP, PMID 21258322 (16):
Cst6, Disp3, Dnase2a, Fgfr1, Gpcpd1, Htr5a, Ift56, Lpp, Mtcl2, Ranbp3l, Rbm34, Sgms2, Siglece, Slc39a1, Tnfaip6, Trim27

Weak evidence from HITS-CLIP, PMID 23142080 (3):
- Apcdd1 (adenomatosis polyposis coli down-regulated 1)
- Fnta (farnesyltransferase, CAAX box, alpha)
- Smarcc1 (SWI/SNF related BAF chromatin remodeling complex subunit C1)

Weak evidence from HITS-CLIP, PMID 23597149 (2):
Cebpa Madd

Weak evidence from HITS-CLIP, PMID 25083871 (2):
Shroom3, Tnrc6a

microRNA: mmu-miR-690
